MNXR204523: reaction in the MetaNetX namespace

Reaction: CMP (MNXM1103302) + Ceramide phosphoethanolamine (MNXM1564060) = CDP-ethanolamine (MNXM1103456) + N-acylsphingosine (MNXM1563937)
Not balanced or not checked.

The same reaction in each source database:
- VMH DAGEAPT: N-acylsphingosine + CDP-ethanolamine(1-) => h + CMP + Ceramide phosphoethanolamine
